Kinesin-like protein KIF20A (gene KIF20A, UniProt O95235, HMDBP08475, locus 5q31); also called GG10_2, Rab6-interacting kinesin-like protein, Rabkinesin-6

Organism: Homo sapiens
Location: Golgi apparatus
General function: Involved in microtubule motor activity
Specific function: Interacts with guanosine triphosphate (GTP)-bound forms of RAB6A and RAB6B. May act as a motor required for the retrograde RAB6 regulated transport of Golgi membranes and associated vesicles along microtubules. Has a microtubule plus end-directed motility
Domains: Kinesin (PF00225)

Associated metabolites
Guanosine triphosphate

Gene Ontology
Function: hydrolase activity, acting on acid anhydrides; hydrolase activity, acting on acid anhydrides, in phosphorus-containing anhydrides; pyrophosphatase activity; nucleoside-triphosphatase activity; motor activity; microtubule motor activity; binding; catalytic activity; hydrolase activity; nucleoside binding; atp binding; adenyl ribonucleotide binding; adenyl nucleotide binding; purine nucleoside binding
Process: microtubule-based process; microtubule-based movement; cellular process

References
PMID 15489334, PMID 18669648, PMID 18691976, PMID 17081983, PMID 19413330, PMID 18220336, PMID 19007248, PMID 16565220, PMID 10233894, PMID 10806357